Target: TFAP4
Organism: Homo sapiens
Identifier: Q01664
Protein name: Transcription factor AP-4

Regulation collected from pathway and interaction resources:
1. CREB1 (Cyclic AMP-responsive element-binding protein 1) activates TFAP4 [SPIKE; PMID 20864035]
2. MYC (Myc proto-oncogene protein) induces transcription of TFAP4 [KEGG, ReMap, TRRUST, DoRothEA confidence A; PMID 19270520]
3. hsa-miR-124-3p targets the mRNA of TFAP4 [miRTarBase; PMID 33717268]
4. hsa-miR-373-3p targets the mRNA of TFAP4 [miRecords; PMID 15685193]
5. hsa-miR-608 targets the mRNA of TFAP4 [miRTarBase; PMID 31552102]
6. Binding partners, no direction known: EXOSC8 [HuRI, IntAct; PMID 25416956, 32296183]; TRAF1 [HuRI, IntAct; PMID 25416956, 32296183]

Intercellular roles and location: intracellular